MNXR186155: reaction in the MetaNetX namespace

Reaction: 12-hydroxydodecanoate (MNXM2457) + Flavin (MNXM729101) + H2O (WATER) = dodecanoate (MNXM402) + Reduced flavin (MNXM728242) + O2 (MNXM735438)
Not balanced or not checked.

The same reaction in each source database:
- ModelSEED rxn45187: O2 + ddca + Reduced flavin = H2O + H+ + 12-Hydroxydodecanoic acid + Flavin
